ISG20 (interferon stimulated exonuclease gene 20kDa)
Signalling relations curated in SPIKE. Organism: Homo sapiens.

- Upstream: NFkB activates (+) ISG20 by transcription regulation [Espert 2004, PMID 15064705]
- Upstream: ISGF3 activates (+) ISG20 by transcription regulation. ISRE element is reported [Espert 2004, PMID 15064705]
- Upstream: IRF1 activates (+) ISG20 by transcription regulation [Espert 2004, PMID 15064705]